A lipid-related gene of Danio rerio (LIPID MAPS Proteome Database).

Function: Myristoyl-binding protein that acts as a cargo adapter: specifically binds the myristoyl moiety of a subset of N- terminally myristoylated proteins and is required for their localization. Plays a key role in localization of proteins to the primary cilium membrane. {ECO:0000269 PubMed:22085962}.
Similarity: Belongs to the PDE6D/unc-119 family. {ECO:0000305}.
Subcellular Location: Cell projection, cilium {ECO:0000250}.
Tissue Specificity: Detected in embryo. Detected in larvae four days after fertilization, in retina and neural tissues (at protein level). Detected in embryos at the sphere stage, during gastrulation, somitogenesis and in swimming larvae, both within and outside of the developing nervous system. Detected in adults. {ECO:0000269 PubMed:15593328}.
GO function: lipid binding (IEA)
GO process: cilium morphogenesis (IMP); nervous system development (IMP); protein transport (IEA); Kupffer's vesicle development (IMP)
GO component: cilium (IEA)
Domains: GMP phosphodiesterase, delta subunit; Immunoglobulin E-set

The entry described above is unc119.1, unc-119 homolog 1 (Danio rerio).